5-methoxycarbonylmethyl-2-thiouridine-tRNA biosynthesis in Botrytis cinerea (strain B05.10) (Noble rot fungus) (Botryotinia fuckeliana)

Class: tRNA modification

Member: Ubiquitin-related modifier 1, gene urm1, UniProt A6S5X1
  Location: Cytoplasm
  Function: Acts as a sulfur carrier required for 2-thiolation of mcm(5)S(2)U at tRNA wobble positions of cytosolic tRNA(Lys), tRNA(Glu) and tRNA(Gln). Serves as sulfur donor in tRNA 2-thiolation reaction by being thiocarboxylated (-COSH) at its C-terminus by the MOCS3 homolog UBA4. The sulfur is then transferred to tRNA to form 2-thiolation of mcm(5)S(2)U. Prior mcm(5) tRNA modification by the elongator complex is required for 2-thiolation. Also acts as a ubiquitin-like protein (UBL) that is covalently conjugated via an isopeptide bond to lysine residues of target proteins such as AHP1. The thiocarboxylated form serves as substrate for conjugation and oxidative stress specifically induces the formation of UBL-protein conjugates.
  Evidence for the pathway: by sequence model
